Metabolite profiles of the wild type and recombinant strains reflecting in the hydrogen production metabolic pathway during the entire fermentation stage
Enhanced biohydrogen production from cotton stalk hydrolysate of Enterobacter cloacae WL1318 by overexpression of the formate hydrogen lyase activator gene. Qin Zhang, et al. Biotechnol Biofuels. 2020;13:94. PMC7245044, F4

Metabolite profiles of the wild type and recombinant strains reflecting in the hydrogen production metabolic pathway during the entire fermentation stage. G6P: glucose-6-phosphate; G6PA: glucose-6-phosphate acid; X5P: xylulose-5-phosphate; G3P: 3-phosphoglyceric acid
